# Uncharacterized yncD-DHBS outer membrane transporter complex
Organism: Escherichia coli K-12
Complex Portal accession: CPX-3585
Also called: Iron (III) hydroxamate ABC transporter; Ferric coprogen receptor complex
Assembly: Heteroundecamer

A putative member of the TonB-dependent transporter family (TBDTs) which may bind and then transport Fe3+ complexed to sideraphores such as 2,3-dihydroxybenzoylserine (DHBS) across the outer membrane. Sideraphore transport requires an outer membrane receptor (yncD), which is relatively specific for its ligand. The ligand-bound receptor then physically interacts with the TonB protein. TBDTs are energy-dependent gated channels that usually transport large metal complexes which cannot fit through porins, and are too scarce to enter by mass-action-driven transport. Energy-dependent uptake through TBDTs requires interaction with TonB in complex with exbB and exbD in the inner membrane, ExbBD. TonB undergoes rapid energized movement driven by ExbBD which harvest the electrochemical force from the electrochemical proton gradient created by the proton gradient across the inner membrane and convert it into rotational motion. Hence, tonB may pull or twist the N-termini of TBDTs to promote transport of substrates into the periplasm. ATP-binding-cassette (ABC) transporters subsequently move the ferric-siderophore (Fe3+) through the periplasm and inner membrane.

Properties: The lumen of yncD, a 22-stranded beta-barrel outer membrane protein, is blocked by an N-terminal plug, or cork, domain preventing passive transit of ferric siderophore. The binding of a ferric-sideraphore induces an allosteric rearrangement of the plug domain, releasing a conserved motif, the Ton-box into the periplasmic space, where it forms a 1:1 complex. The transmembrane helix at the N-terminus of TonB forms a complex with exbB and exbD, which form the proton channel that energizes uptake through TonB. Pentameric and hexameric exbB complexes coexist in detergent micelles and within lipid bilayers, and the ratio of the hexamer to the pentamer increases with pH, similar to the pH dependence of the macroscopic channel conductance. This, and the channel volume of the respective assemblies suggests that the pentamer is less active and the hexamer more active.

Gene Ontology: membrane (GO:0016020); cellular monoatomic cation homeostasis (GO:0030003); transmembrane transporter complex (GO:1902495); metal ion binding (GO:0046872); ion transmembrane transporter activity (GO:0015075); siderophore transmembrane transporter activity (GO:0015343)

Components:
- tonB (Protein TonB, UniProt P02929), 1 copy
- exbB (Biopolymer transport protein ExbB, UniProt P0ABU7), 6 copies
- exbD (Biopolymer transport protein ExbD, UniProt P0ABV2), 3 copies
- pqqU (Pyrroloquinoline quinone transporter, UniProt P76115), 1 copy

PDB structures: 5sv1, 5zfp, 5zfu, 5zfv
Evidence: biological system reconstruction evidence based on inference from background scientific knowledge used in manual assertion (ECO:0005547)
References: PMID 20420522